Pathway figure: Geldanamycin structure and biosynthesis pathway
Paper: Regulation of Geldanamycin Biosynthesis by Cluster-Situated Transcription Factors and the Master Regulator PhoP. Juan F. Martín, et al. Antibiotics (Basel). 2019 Sep;8(3):87. PMC6784220, Figure 1

Caption: Geldanamycin structure and biosynthesis pathway. (A) Structures of geldanamycin and herbimycin. (B) Geldanamycin biosynthetic pathway. The enzymes involved in every step are indicated.
